Automatic matches of the figure's words to Homo sapiens gene names (unchecked): SAT1, ALOX15, CLEC2D, IFNG, FER

Caption: Overview of the relationship between SAT1 and ferroptosis, immune checkpoint blockade and chemoradiotherapy. IDH mutation results in abnormal 2-HG production, which remarkablely suppresses a-KG function, and thus irritate ferroptosis. P53 can promote ferroptosis by enhancing SAT1 which increases the expression of ALOX15. The increased expression of SAT1 was related to the resistance of tumor cells to radiotherapy. The TMZ-driven mechanisms of cell death are dependent of ferroptosis and autophagy in tumor cells. The activation of the autophagy pathway contributes to ferroptosis through the degradation of ferritin. SAT1 is expressed on immune cells and has a strong correlation with CD8 + T cells and its corresponding markers CD8A and CD8B. The immune checkpoint blockade activates CD8 + T cells and potentiates IFNγ signaling pathway to inhibit system xc- expression which leads to induce tumor cell ferroptosis. Tumor-infiltrating cytotoxic T cells expressed the inhibitory NK-cell receptor CD161. Blocking the inhibitory CD161–CLEC2D pathway activated T cell–mediated killing of glioma cells
Paper: Abundant expression of ferroptosis-related SAT1 is related to unfavorable outcome and immune cell infiltration in low-grade glioma. Yanhua Mou, et al. BMC Cancer. 2022;22:215. PMC8883632, F10
Pathway figure: Abundant expression of ferroptosis-related SAT1 is related to unfavorable outcome and immune cell infiltration in low-grade glioma
